CdhA, Carnitine dehydrogenase (cdhA, PA5386)

Organism: Pseudomonas aeruginosa PAO1
Location: Cytoplasmic
General function: oxidation-reduction process, fatty acid metabolic process, carnitine catabolic process
Specific function: coenzyme binding, NAD+ binding, oxidoreductase activity, oxidoreductase activity, acting on the CH-OH group of donors, NAD or NADP as acceptor, 3-hydroxyacyl-CoA dehydrogenase activity

Gene Ontology
Function: coenzyme binding; NAD+ binding; oxidoreductase activity; oxidoreductase activity, acting on the CH-OH group of donors, NAD or NADP as acceptor; 3-hydroxyacyl-CoA dehydrogenase activity
Process: oxidation-reduction process; fatty acid metabolic process; carnitine catabolic process